1,3-dihydroxypropan-2-yl 11-(2-hexyl-5-hydroxyphenoxy)undecanoate
Homo sapiens, Comparative Toxicogenomics Database, MeSH C570531

1,3-dihydroxypropan-2-yl 11-(2-hexyl-5-hydroxyphenoxy)undecanoate binds to protein:
- CNR1 (PMID 22044209)
